Curated chemical-gene interactions, Comparative Toxicogenomics Database
Organism: Danio rerio

The compound affects the expression of mRNA:
- acaca, apaf1, baxa, bbc3, bcl2a, casp3a, casp9, cyp1a, cyp1b1, cyp1c1, cyp1c2, cyp2y3, cyp3c1, cyp3c2, cyp3c3, cyp51a1, fasn, hmgcra, pparaa, tp53 (PMID 34999168)

Effects on cell and tissue processes:
- the compound affects amino-acid betaine metabolic process, in Liver (PMID 34999168)
- [the compound affects amino-acid betaine metabolic process] which affects the abundance of Betaine, in Liver (PMID 34999168)
- the compound affects aspartate metabolic process, in Liver (PMID 34999168)
- [the compound affects aspartate metabolic process] which affects the abundance of N-acetylaspartate, in Liver (PMID 34999168)
- the compound affects bile acid metabolic process, in Liver (PMID 34999168)
- [the compound affects bile acid metabolic process] which affects the abundance of Bile Acids and Salts, in Liver (PMID 34999168)
- the compound affects glucose metabolic process, in Liver (PMID 34999168)
- [the compound affects glucose metabolic process] which affects the abundance of Glucose, in Liver (PMID 34999168)
- the compound affects glucuronoside metabolic process, in Liver (PMID 34999168)
- [the compound affects glucuronoside metabolic process] which affects the abundance of oroxylin A-7-O-glucuronide, in Liver (PMID 34999168)
- the compound affects glutamate metabolic process, in Liver (PMID 34999168)
- [the compound affects glutamate metabolic process] which affects the abundance of Glutamic Acid, in Liver (PMID 34999168)
- the compound affects glutamine metabolic process, in Liver (PMID 34999168)
- [the compound affects glutamine metabolic process] which affects the abundance of Glutamine, in Liver (PMID 34999168)
- the compound affects glycogen metabolic process, in Liver (PMID 34999168)
- [the compound affects glycogen metabolic process] which affects the abundance of Glycogen, in Liver (PMID 34999168)
- the compound affects lactate metabolic process, in Liver (PMID 34999168)
- [the compound affects lactate metabolic process] which affects the abundance of Lactic Acid, in Liver (PMID 34999168)
- the compound affects lipid metabolic process, in Liver (PMID 34999168)
- [the compound affects lipid metabolic process] which affects the abundance of Lipids, in Liver (PMID 34999168)
- the compound affects lysine metabolic process, in Liver (PMID 34999168)
- [the compound affects lysine metabolic process] which affects the abundance of Lysine, in Liver (PMID 34999168)
- the compound affects phosphatidylcholine metabolic process, in Liver (PMID 34999168)
- [the compound affects phosphatidylcholine metabolic process] which affects the abundance of Glycerylphosphorylcholine, in Liver (PMID 34999168)
- the compound affects threonine metabolic process, in Liver (PMID 34999168)
- [the compound affects threonine metabolic process] which affects the abundance of Threonine, in Liver (PMID 34999168)
- the compound affects triglyceride metabolic process, in Liver (PMID 34999168)
- [the compound affects triglyceride metabolic process] which affects the abundance of Triglycerides, in Liver (PMID 34999168)

Compound: mefentrifluconazole (MeSH C000654324)
